Curated chemical-gene interactions, Comparative Toxicogenomics Database
Organism: Rattus norvegicus

Interactions in context:
- the compound inhibits the reaction [Propranolol results in increased expression of BAX protein] (PMID 35738838)
- the compound inhibits the reaction [Propranolol results in increased cleavage of CASP3 protein] (PMID 35738838)
- the compound inhibits the reaction [Propranolol results in increased cleavage of CASP9 protein] (PMID 35738838)

Effects on cell and tissue processes:
- the compound inhibits the reaction [Propranolol results in increased apoptotic process], in Myoblasts, Cardiac, Cell Line (PMID 35738838)
- the compound inhibits the reaction [Propranolol results in decreased cellular metabolic process], in Myoblasts, Cardiac, Cell Line (PMID 35738838)
- the compound inhibits the reaction [[Propranolol affects reactive oxygen species metabolic process] which results in increased abundance of Reactive Oxygen Species], in Myoblasts, Cardiac, Cell Line (PMID 35738838)
- the compound inhibits the reaction [Propranolol results in decreased wound healing, spreading of cells], in Myoblasts, Cardiac, Cell Line (PMID 35738838)

Compound: Fat Emulsions, Intravenous (MeSH D005217)
